Novel Insights into Alcoholic Liver Disease: Iron Overload, Iron Sensing and Hemolysis
Novel Insights into Alcoholic Liver Disease: Iron Overload, Iron Sensing and Hemolysis. Sebastian Mueller, et al. J Transl Int Med. 2022 Jun;10(2):92-124. PMC9328032, F2

Major three ethanol-oxidizing pathways in the liver. ADH is the major enzyme for breaking down ethanol to AA and reduced NAD+ (NADH) in hepatocytes. AA is the major toxic product of ethanol oxidization. Cytochrome P450 2E1 (CYP2E1) is another major inducible oxidoreductase expressed in the ER that oxidizes ethanol to AA and converts reduced NADPH to its oxidized form (NADP+) also causing ROS formation. Peroxisomal catalase is a minor ethanol metabolism pathway in the liver that normally degrades hydrogen peroxide (H2O2) to water but can also oxidize ethanol to AA. ER: endoplasmic reticulum; ALDH: aldehyde dehydrogenase; NADPH: nicotinamide adenine dinucleotide phosphate; ADH: alcohol dehydrogenase; AA: acetaldehyde; ROS: Reactive oxygen species.
